methyldihydrojasmonate
Culex quinquefasciatus, Comparative Toxicogenomics Database, MeSH C501952

Interactions in context:
- methyldihydrojasmonate binds to and results in increased activity of OR136 protein (PMID 29920544)
